Trehalose degradation in Escherichia fergusonii (strain ATCC 35469 / DSM 13698 / CCUG 18766 / IAM 14443 / JCM 21226 / LMG 7866 / NBRC 102419 / NCTC 12128 / CDC 0568-73)

Class: Glycan degradation

Sub-pathway: D-glucose from alpha,alpha-trehalose
Step 1 of 1: Cytoplasmic trehalase, gene treF (EFER_3502), UniProt B7LSZ0, EC 3.2.1.28
  alpha,alpha-trehalose + H2O = alpha-D-glucose + beta-D-glucose [RHEA:32675]
  Location: Cytoplasm
  Function: Hydrolyzes trehalose to glucose. Could be involved, in cells returning to low osmolarity conditions, in the utilization of the accumulated cytoplasmic trehalose, which was synthesized in response to high osmolarity.
  Evidence for the pathway: by sequence model
